A KEGG ortholog group

Reactions catalysed:
  2 Reduced rubredoxin + NAD+ + H+ <=> 2 Oxidized rubredoxin + NADH (R02000)

Pathways:
  Fatty acid degradation (map00071)

Functional classification:
  Enzymes > 1. Oxidoreductases > 1.18  Acting on iron-sulfur proteins as donors > 1.18.1  With NAD+ or NADP+ as acceptor > 1.18.1.1  this ortholog

The ortholog described above: rubredoxin---NAD+ reductase
KEGG ortholog K05297
Symbol: rubB, alkT
EC: 1.18.1.1

Genes in model organisms:
  Pseudomonas aeruginosa PAO1: PA5349

Cross-references:
  COG: COG1251
  GO: 0015044

References:
  Smits TH et al. Functional characterization of genes involved in alkane oxidation by Pseudomonas aeruginosa. Antonie Van Leeuwenhoek 84:193-200 (2003) doi:10.1023/A:1026000622765
  Miri M et al. Production of a recombinant alkane hydroxylase (AlkB2) from Alcanivorax borkumensis. Biotechnol Lett 32:497-502 (2010) doi:10.1007/s10529-009-0177-0
  Geissdorfer W et al. The genes rubA and rubB for alkane degradation in Acinetobacter sp. strain ADP1 are in an operon with estB, encoding an esterase, and oxyR. J Bacteriol 181:4292-8 (1999) doi:10.1128/JB.181.14.4292-4298.1999
